MNXR205064: reaction in the MetaNetX namespace

Reaction: (7Z,10Z,13Z,16Z)-docosatetraenoyl-CoA (MNXM1104760) + H2O (WATER) = adrenic acid (MNXM1560555) + H(+) (MNXM1) + CoA (MNXM727276)
Mass and charge balanced.

The same reaction in each source database:
- VMH HMR_0414: Water + adrenyl coenzyme A => h + Coenzyme A + adrenic acid
- VMH PTE5x: Water + adrenyl coenzyme A => h + Coenzyme A + adrenic acid
